3-oxoeicosanoyl-CoA + NADPH + H(+) = (3R)-hydroxyeicosanoyl-CoA + NADP(+)
Rhea reaction RHEA:39171

Left side:
- 3-oxoeicosanoyl-CoA [3-oxoicosanoyl-CoA(4−)]: CHEBI:65115; formula C41H68N7O18P3S, charge -4; SMILES CCCCCCCCCCCCCCCCCC(=O)CC(=O)SCCNC(=O)CCNC(=O)[C@H](O)C(C)(C)COP(=O)([O-])OP(=O)([O-])OC[C@H]1O[C@@H](n2cnc3c(N)ncnc32)[C@H](O)[C@@H]1OP(=O)([O-])[O-]
- NADPH [NADPH(4−)]: CHEBI:57783; formula C21H26N7O17P3, charge -4; SMILES NC(=O)C1=CN([C@@H]2O[C@H](COP(=O)([O-])OP(=O)([O-])OC[C@H]3O[C@@H](n4cnc5c(N)ncnc54)[C@H](OP(=O)([O-])[O-])[C@@H]3O)[C@@H](O)[C@H]2O)C=CC1
- H(+) [hydron]: CHEBI:15378; formula H, charge 1; SMILES [H+]
Right side:
- (3R)-hydroxyeicosanoyl-CoA [(R)-3-hydroxyicosanoyl-CoA(4−)]: CHEBI:76373; formula C41H70N7O18P3S, charge -4; SMILES CCCCCCCCCCCCCCCCC[C@@H](O)CC(=O)SCCNC(=O)CCNC(=O)[C@H](O)C(C)(C)COP(=O)([O-])OP(=O)([O-])OC[C@H]1O[C@@H](n2cnc3c(N)ncnc32)[C@H](O)[C@@H]1OP(=O)([O-])[O-]
- NADP(+) [NADP(3−)]: CHEBI:58349; formula C21H25N7O17P3, charge -3; SMILES NC(=O)c1ccc[n+]([C@@H]2O[C@H](COP(=O)([O-])OP(=O)([O-])OC[C@H]3O[C@@H](n4cnc5c(N)ncnc54)[C@H](OP(=O)([O-])[O-])[C@@H]3O)[C@@H](O)[C@H]2O)c1
Reaction SMILES (left to right): CCCCCCCCCCCCCCCCCC(=O)CC(=O)SCCNC(=O)CCNC(=O)[C@H](O)C(C)(C)COP(=O)([O-])OP(=O)([O-])OC[C@H]1O[C@@H](N2C=NC3=C2N=CN=C3N)[C@H](O)[C@@H]1OP(=O)([O-])[O-].NC(=O)C1=CN([C@@H]2O[C@H](COP(=O)([O-])OP(=O)([O-])OC[C@H]3O[C@@H](N4C=NC5=C4N=CN=C5N)[C@H](OP(=O)([O-])[O-])[C@@H]3O)[C@@H](O)[C@H]2O)C=CC1.[H+]>>CCCCCCCCCCCCCCCCC[C@@H](O)CC(=O)SCCNC(=O)CCNC(=O)[C@H](O)C(C)(C)COP(=O)([O-])OP(=O)([O-])OC[C@H]1O[C@@H](N2C=NC3=C2N=CN=C3N)[C@H](O)[C@@H]1OP(=O)([O-])[O-].NC(=O)C1=CC=C[N+]([C@@H]2O[C@H](COP(=O)([O-])OP(=O)([O-])OC[C@H]3O[C@@H](N4C=NC5=C4N=CN=C5N)[C@H](OP(=O)([O-])[O-])[C@@H]3O)[C@@H](O)[C@H]2O)=C1
Status: approved, chemically balanced.
Gene Ontology function: GO:0018454 acetoacetyl-CoA reductase activity
Specific form of: 3-hydroxyicosanoyl-CoA + NADP(+) = 3-oxoeicosanoyl-CoA + NADPH + H(+) (RHEA:35339); a long-chain (3R)-hydroxyacyl-CoA + NADP(+) = a long-chain 3-oxo-fatty acyl-CoA + NADPH + H(+) (RHEA:87639)

Enzymes curated in Swiss-Prot (1 proteins, 1 organisms):
- Saccharomyces cerevisiae (strain ATCC 204508 / S288c) (Baker's yeast): IFA38, Very-long-chain 3-oxoacyl-CoA reductase (P38286; physiological direction left-to-right; experimental; PMID:12087109, PMID:17719544)

Literature: PMID:12482854
